Calcium signaling pathway is overrepresented in the specific differentially expressed genes altered by alfalfa intervention during the preweaning period
Transcriptome Analysis Reveals That Alfalfa Promotes Rumen Development Through Enhanced Metabolic Processes and Calcium Transduction in Hu Lambs. Bin Yang, et al. Front Genet. 2019;10:929. PMC6785638, Figure 5

The calcium signaling pathway is overrepresented in the specific differentially expressed genes altered by alfalfa intervention during the preweaning period. (A) Molecules involved in the increase and removal of the intracellular calcium ([Ca2+]i). Cav1.3, L-type Ca2+ channel subunit alpha 1 D; Cav1.2, L-type Ca2+ channel subunit alpha 1 C; STAC, SH3 and cysteine-rich domain-containing protein; RyR, ryanodine receptor; HRC, histidine-rich calcium-binding protein; FAM20C, FAM20C Golgi associated secretory pathway kinase; KCHIP2, potassium voltage-gated channel-interacting protein 2; Kv4, voltage-gated potassium channel subunit Kv4; DPLP, dipeptidyl peptidase–like protein. The arrow indicates the Ca2+ flux. (B) Gene network regulated by the increased [Ca2+]i. Red represents the upregulated genes or the proteins encoded by the upregulated genes; blue represents the downregulated genes or the proteins encoded by the downregulated genes.

Automatic matches of the figure's words to Homo sapiens gene names (unchecked): FAM20C, HRC, STAC, PRKCB, NOS2, PPARGC1A, RORA
